Reaction: UDP + dihydroconiferyl alcohol glucoside + H(+) = dihydroconiferyl alcohol + UDP-alpha-D-glucose
Mass and charge balanced.

The same reaction in each source database:
- MetaCyc: UDP-alpha-D-glucose + dihydroconiferyl alcohol => H+ + dihydroconiferyl alcohol glucoside + UDP
- ModelSEED: Dihydroconiferyl alcohol + UDP-GLUCOSE = UDP + dihydroconiferyl alcohol glucoside
- ModelSEED: UDP-glucose + Dihydroconiferyl alcohol = UDP + dihydroconiferyl alcohol glucoside

Names: RXN-95.c; RXN-95.c.metaexp.CPD-12575
EC numbers: 2.4.1; 2.4.1.-
Source identifiers: MetaCyc RXN-95, ModelSEED rxn25629, ModelSEED rxn25630
MetaNetX MNXR144118
